EC 2.1.1.352: 3-O-acetyl-4'-O-demethylpapaveroxine 4'-O-methyltransferase

Class: Transferases (EC 2.-.-.-) > Transferring one-carbon groups (EC 2.1.-.-) > Methyltransferases (EC 2.1.1.-)
Reaction catalysed:
- 3-O-acetyl-4'-O-demethylpapaveroxine + (S)-S-adenosyl-L-methionine = 3-O-acetylpapaveroxine + S-adenosyl-L-homocysteine + H(+)
Rhea reactions: 3-O-acetyl-4'-O-demethylpapaveroxine + (S)-S-adenosyl-L-methionine = 3-O-acetylpapaveroxine + S-adenosyl-L-homocysteine + H(+) (RHEA:57396)
Comments:
- This activity is part of the noscapine biosynthesis pathway, as characterized in the plant Papaver somniferum (opium poppy).
- It is catalyzed by heterodimeric complexes of the OMT2 gene product and the product of either OMT3 or 6OMT.
- OMT2 is the catalytic subunit in both complexes.
Pathways recorded on its proteins:
- Alkaloid biosynthesis (1)

Swiss-Prot proteins (1 in 1 organisms):
- Papaver somniferum (Opium poppy): SOMT2 (I3PLQ6)
